Regulog: RALTA_A0216 - Ralstonia
Species: Ralstonia
Database: RegPrecise 3
Regulator family: GntR/MocR
Regulator type: Transcription factor
Genomes: Cupriavidus taiwanensis (1 genes); Ralstonia eutropha JMP134 (1 genes); Ralstonia metallidurans CH34 (1 genes); Ralstonia eutropha H16 (1 genes); Ralstonia pickettii 12J (1 genes)
Most common sites: AACTGTCAGG-(8)-CTGAACAGTT-(7)-AACTGTTCAC-(0)-AACTGTACAT, AACTGTCAGG-(8)-CTGAACAGTC-(7)-AACTGTTCAC-(0)-AACTGTACAT, AACTGTCAGC-(8)-CTGAACAGTT-(7)-AACTGTTCGG-(0)-AACTGTGCAT, AACTGTTCGT-(8)-CTGAACAGTT-(6)-AACTGTTCGT-(0)-AAGTGTTCAT

Regulated gene orthologs, most conserved first:
- PF11142 (Protein of unknown function DUF2917): 5 of 5 genomes (RALTA_A0217, Reut_A0252, Rmet_0209, H16_A0279, Rpic_4703)
